MNXR194340: reaction in the MetaNetX namespace

Reaction: octanoyl-[ACP] (MNXM1091247) + AMP (MNXM728294) = holo-[ACP] (MNXM1091285) + octanoyl-AMP (MNXM1119363)
Not balanced or not checked.

The same reaction in each source database:
- Rhea 65000: octanoyl-AMP + holo-[ACP] = octanoyl-[ACP] + AMP + H(+)
